MNXR177271: lipoate protein ligase

Reaction: Lipoyl-Protein-N6-lipoyllysine + AMP = (R)-lipoyl-5'-AMP + Lipoyl-Protein
Not balanced or not checked.
Compounds:
- Lipoyl-Protein-N6-lipoyllysine (MNXM527980; seedM:cpd27418), C14H25N2O2S2*2, charge 1, SMILES [*][NH2+][C@@H](CCCCNC(=O)CCCC[C@H]1CCSS1)C([*])=O
- AMP (MNXM728294; chebi:456215), C10H12N5O7P, charge -2, SMILES NC1=NC=NC2=C1N=CN2[C@@H]1O[C@H](COP(=O)([O-])[O-])[C@@H](O)[C@H]1O
- (R)-lipoyl-5'-AMP (MNXM732889; chebi:83091), C18H25N5O8PS2, charge -1, SMILES NC1=NC=NC2=C1N=CN2[C@@H]1O[C@H](COP(=O)([O-])OC(=O)CCCC[C@@H]2CCSS2)[C@@H](O)[C@H]1O
- Lipoyl-Protein (MNXM741257; seedM:cpd27417)
EC numbers: 2.7.7.63 (Transferred entry: 6.3.1.20)

The same reaction in each source database:
- ModelSEED rxn25056 (lipoate protein ligase; ATP:lipoate adenylyltransferase; LPL; LPL-B; LplA; RXN-8655.c; lipoate-protein ligase; lipoate-protein ligase A): Lipoyl-AMP + Lipoyl-Protein = AMP + Lipoyl-Protein-N6-lipoyllysine
